One subsystem of OptFlux repository model iIN800, a genome-scale metabolic model of Saccharomyces cerevisiae S288C: 9 reactions and 4 genes.

1. Pyrroline-5-carboxylate reductase, EC 1.5.1.2
   L-1-pyrroline-3-hydroxy-5-carboxylate_C5H7NO3 + NADPH_C21H30N7O17P3 => trans-4-hydroxy-L-proline_C5H9NO3 + NADP(+)_C21H28N7O17P3  (cytosol)
   Genes: PRO3

2. Pyrroline-5-carboxylate reductase, EC 1.5.1.2
   NADH_C21H29N7O14P2 + L-1-pyrroline-3-hydroxy-5-carboxylate_C5H7NO3 => NAD(+)_C21H27N7O14P2 + trans-4-hydroxy-L-proline_C5H9NO3  (cytosol)
   Genes: PRO3

3. Glutamate 5-kinase, EC 2.7.2.11
   ATP_C10H16N5O13P3 + L-glutamate_C5H9NO4 => ADP_C10H15N5O10P2 + D-alpha-glutamyl phosphate_C5H10NO7P  (cytosol)
   Genes: PRO1

4. Gamma-glutamyl phosphate reductase, EC 1.2.1.41
   NADH_C21H29N7O14P2 + D-alpha-glutamyl phosphate_C5H10NO7P => NAD(+)_C21H27N7O14P2 + phosphate_H3O4P + L-glutamate 5-semialdehyde_C5H9NO3  (cytosol)
   Genes: PRO2

5. Spontaneous conversion
   L-glutamate 5-semialdehyde_C5H9NO3 <=> (S)-1-pyrroline-5-carboxylate_C5H7NO2  (cytosol)

6. Pyrroline-5-carboxylate reductase, EC 1.5.1.2
   (S)-1-pyrroline-5-carboxylate_C5H7NO2 + NADPH_C21H30N7O17P3 => NADP(+)_C21H28N7O17P3 + L-proline_C5H9NO2  (cytosol)
   Genes: PRO3

7. Gamma-glutamyl phosphate reductase, EC 1.2.1.41
   NADPH_C21H30N7O17P3 + D-alpha-glutamyl phosphate_C5H10NO7P => phosphate_H3O4P + L-glutamate 5-semialdehyde_C5H9NO3 + NADP(+)_C21H28N7O17P3  (cytosol)
   Genes: PRO2

8. Spontaneous conversion
   L-glutamate 5-semialdehyde_C5H9NO3 <=> (S)-1-pyrroline-5-carboxylate_C5H7NO2  (mitochondria)

9. Proline oxidase, mitochondrial, EC 1.5.99.8
   L-proline_C5H9NO2 + NAD(+)_C21H27N7O14P2 => (S)-1-pyrroline-5-carboxylate_C5H7NO2 + NADH_C21H29N7O14P2  (mitochondria)
   Genes: PUT1

Subsystem: Proline biosynthesis